Complex: ATP6AP2-REN complex
Species: Homo sapiens
Database: CORUM
Description: The receptor N14F (ATP6AP2) binds renin, but also pro-renin. The amount of Ang I generated by receptor-bound (pro)renin was much higher than that by renin in solution (PMID: 12045255).
Synonyms: Renin-PRR complex; Renin-renin receptor complex
Functions: angiotensin maturation; regulation of blood volume by renin-angiotensin; renin-angiotensin regulation of aldosterone production; regulation of blood pressure; ERK1 and ERK2 cascade
Drugs: The important role of renin-angiotensin-aldosterone system blockade in the treatment of systemic hypertension, heart failure, diabetic kidney disease, and atherogenesis has been clearly established. The theoretical therapeutic advantages for inhibiting the detrimental effects of the renin-angiotensin system at its most upstream point have served as the impetus for the development of renin inhibitors aliskiren, remikiren, and zankiren (PMID: 17700383).
Cell line: fetal mesangial cell line (HMC)
Purification: coimmunoprecipitation
Reference: PMID 12045255

Subunits (2):
- REN (renin): Renin
- ATP6AP2 (ATPase H+ transporting accessory protein 2): Renin receptor
